1-(4-ethylphenyl-)-N-((2-methoxyphenyl)methyl) propane-2-amine
Homo sapiens, Comparative Toxicogenomics Database, MeSH C000626967

Interactions in context:
- CYP1A2 protein results in decreased methylation of 1-(4-ethylphenyl-)-N-((2-methoxyphenyl)methyl) propane-2-amine (PMID 29277574)
- CYP1A2 protein results in increased hydroxylation of 1-(4-ethylphenyl-)-N-((2-methoxyphenyl)methyl) propane-2-amine (PMID 29277574)
- CYP2B6 protein results in decreased alkylation of 1-(4-ethylphenyl-)-N-((2-methoxyphenyl)methyl) propane-2-amine (PMID 29277574)
- CYP2B6 protein results in decreased methylation of 1-(4-ethylphenyl-)-N-((2-methoxyphenyl)methyl) propane-2-amine (PMID 29277574)
- CYP2B6 protein results in increased hydroxylation of 1-(4-ethylphenyl-)-N-((2-methoxyphenyl)methyl) propane-2-amine (PMID 29277574)
- CYP2C19 protein results in increased oxidation of 1-(4-ethylphenyl-)-N-((2-methoxyphenyl)methyl) propane-2-amine metabolite (PMID 29277574)
- CYP2C9 protein results in increased hydroxylation of 1-(4-ethylphenyl-)-N-((2-methoxyphenyl)methyl) propane-2-amine (PMID 29277574)
- CYP2D6 protein results in increased oxidation of 1-(4-ethylphenyl-)-N-((2-methoxyphenyl)methyl) propane-2-amine metabolite (PMID 29277574)
- CYP3A4 protein results in decreased alkylation of 1-(4-ethylphenyl-)-N-((2-methoxyphenyl)methyl) propane-2-amine (PMID 29277574)
- CYP3A4 protein results in increased hydroxylation of 1-(4-ethylphenyl-)-N-((2-methoxyphenyl)methyl) propane-2-amine (PMID 29277574)
